MNXR99692: (Gal)3 (Glc)1 (GlcNAc)2 (LFuc)3 (Cer)1 exchange

Reaction: (Gal)3 (Glc)1 (GlcNAc)2 (LFuc)3 (Cer)1 (MNXM7940) [side 1] = (Gal)3 (Glc)1 (GlcNAc)2 (LFuc)3 (Cer)1 (MNXM7940) [side 2]
Mass and charge balanced. Transport between compartments.

The same reaction in each source database:
- BiGG EX_fucfucfucgalacglcgal14acglcgalgluside_hs_e ((Gal)3 (Glc)1 (GlcNAc)2 (LFuc)3 (Cer)1 exchange): (Gal)3 (Glc)1 (GlcNAc)2 (LFuc)3 (Cer)1 [model boundary] = (Gal)3 (Glc)1 (GlcNAc)2 (LFuc)3 (Cer)1 [extracellular]
- BiGG FUCFUCFUCGALACGLCGAL14ACGLCGALGLUSIDEte (Blood group intracellular transport): (Gal)3 (Glc)1 (GlcNAc)2 (LFuc)3 (Cer)1 [cytosol] = (Gal)3 (Glc)1 (GlcNAc)2 (LFuc)3 (Cer)1 [extracellular]
- BiGG FUCFUCFUCGALACGLCGAL14ACGLCGALGLUSIDEtg (Blood group intracellular transport): (Gal)3 (Glc)1 (GlcNAc)2 (LFuc)3 (Cer)1 [cytosol] = (Gal)3 (Glc)1 (GlcNAc)2 (LFuc)3 (Cer)1 [Golgi]
